MNXR206482: reaction in the MetaNetX namespace

Reaction: hydrogencarbonate (MNXM1094693) [side 1] + pravastatin (MNXM680760) [side 2] = hydrogencarbonate (MNXM1094693) [side 2] + pravastatin (MNXM680760) [side 1]
Mass and charge balanced. Transport between compartments.
Compounds:
- hydrogencarbonate (MNXM1094693; chebi:17544), CHO3, charge -1, SMILES [H]OC(=O)[O-]
- pravastatin (MNXM680760; chebi:63660), C23H35O7, charge -1, SMILES CC[C@H](C)C(=O)O[C@H]1C[C@H](O)C=C2C=C[C@H](C)[C@H](CC[C@@H](O)C[C@@H](O)CC(=O)[O-])[C@H]21

The same reaction in each source database:
- VMH PVSOATPtu: Bicarbonate [cytosol] + pravastatin [extracellular] => Bicarbonate [extracellular] + pravastatin [cytosol]
